Reaction: 6-phospho-D-glucono-1,5-lactone + NAD(P)H = D-glucose 6-phosphate + NAD(P)
Not balanced or not checked.
Compounds:
- 6-phospho-D-glucono-1,5-lactone (MNXM1104491; chebi:57955), C6H9O9P, charge -2, SMILES O=C1O[C@H](COP(=O)([O-])[O-])[C@@H](O)[C@H](O)[C@H]1O
- NAD(P)H (MNXM162231; metacycM:NADH-P-OR-NOP), C21H26N7O14P2*, charge -2, SMILES [*]O[C@@H]1[C@H](O)[C@@H](COP(=O)([O-])OP(=O)([O-])OC[C@H]2O[C@@H](N3C=CCC(C(N)=O)=C3)[C@H](O)[C@@H]2O)O[C@H]1N1C=NC2=C1N=CN=C2N
- D-glucose 6-phosphate (MNXM1364111; chebi:61548), C6H11O9P, charge -2, SMILES O=P([O-])([O-])OC[C@H]1OC(O)[C@H](O)[C@@H](O)[C@@H]1O
- NAD(P) (MNXM137; metacycM:NAD-P-OR-NOP), C21H25N7O14P2*, charge -1, SMILES [*]O[C@@H]1[C@H](O)[C@@H](COP(=O)([O-])OP(=O)([O-])OC[C@H]2O[C@@H]([N+]3=CC=CC(C(N)=O)=C3)[C@H](O)[C@@H]2O)O[C@H]1N1C=NC2=C(N)N=CN=C21

The same reaction in each source database:
- MetaCyc: D-glucopyranose 6-phosphate + NAD(P)+ => 6-phospho D-glucono-1,5-lactone + NAD(P)H + H+
- ModelSEED: D-glucose-6-phosphate + NAD-P-OR-NOP = H+ + 6-phospho-D-glucono-1-5-lactone + NADH-P-OR-NOP

Names: glucose-6-phosphate dehydrogenase [NAD(P)(+)]
EC numbers: 1.1.1.363 (glucose-6-phosphate dehydrogenase [NAD(P)(+)])
Source identifiers: MetaCyc RXN-14819, ModelSEED rxn48018
MetaNetX MNXR118956
